Molecular Human Targets of Bioactive Alkaloid-Type Compounds from Tabernaemontana cymose Jacq.
Molecular Human Targets of Bioactive Alkaloid-Type Compounds from Tabernaemontana cymose Jacq. Andrés Oliveros-Díaz, et al. Molecules. 2021 Jun;26(12):3765. PMC8234993, F4

KEGG pathway for proteins associated to 5-oxocoronaridine in PI3K-AKT signaling pathway. Red squares represent potential targets of the molecule.

Possible Homo sapiens genes, matched automatically to the figure's text: BCR, CD19, ENG, APIP, PTEN, BAD, MDM2, RHEB, NEB, RBL2, CYC1
